Caption: Activation of GPCRs activates phospholipase C and production of DAG and IP3. IP3 activates the IP3 receptor with subsequent release of calcium from stores. The increase in cytosolic calcium induces calcium-dependent calcium release via the ryanodine receptor. Large arrows depict pathway of GPCR activation, and thin lines depict pharmacological targets. Abbreviations: 2-APB, 2-aminoethoxydiphenyl borate; ATPase, Ca2+-ATPase; CPA, cyclopiazonic acid; DAG, diacylglycerol; ER, endoplasmic reticulum; GPCR, G-protein coupled receptor; G, G protein; IP3R, IP3 receptor; PLC, phospholipase C; PIP2, phosphoinositols; RyR, ryanodine receptor.
Paper: Calcium store-mediated signaling in sustentacular cells of the mouse olfactory epithelium. Colleen Cosgrove Hegg, et al. Glia. ;57(6):634-644. PMC2657191, F8
Pathway figure: Calcium store-mediated signaling in sustentacular cells of the mouse olfactory epithelium
